KITLG: pathway-derived functional interactions
Reactome functional interaction network. Organism: Homo sapiens.

KITLG acts on [activation, catalysis] VAV1.
KITLG acts on [activation, same complex, shared input] FER, GRB10, GRB2, JAK2, LYN, PIK3CA, PIK3R1, SH2B2, SH2B3, SOCS1, SOS1, STAT3, TEC.
KITLG acts on [activation] AIMP1, AIMP2, DARS1, DOK1, EEF1E1, EPRS1, GAB1, IARS1, KARS1, LARS1, MAPK1, MAPK3, MAPK8, MARS1, MATK, MITF, PIK3C2B, PTPRO, QARS1, RARS1, RPS6KA1, RPS6KB1, SHC1, SNAI2, STAP1.
KITLG acts on [catalysis] HRAS, KRAS, NRAS.
KITLG acts on and is acted on by [catalysis, same complex, same reaction, shared input] KIT.
KITLG is acted on by [activation] IL1RAP, IL1RL1, IL33, IRAK1, IRAK4, MYD88, TRAF6.
KITLG is acted on by [catalysis] CMA1, MMP9.
KITLG is functionally linked, without direction, to [same complex, same reaction, shared input] EPO, EPOR.
KITLG is functionally linked, without direction, to [same complex, shared input] CBL, CHEK1, FES, FYN, GAB2, GRAP, GRAP2, GRB7, LCK, SOCS6, SRC, STAT1, STAT5A, STAT5B, YES1.
KITLG is functionally linked, without direction, to [same reaction] PRKCA.
KITLG is inhibited by (-) [inhibition, same complex, shared input] PTPN11, PTPN6.